Pathway figure: Terpene biosynthetic pathway in rose-scented geranium
Paper: The Phytochemical Composition, Biological Effects and Biotechnological Approaches to the Production of High-Value Essential Oil from Geranium. Lokesh Kumar Narnoliya, et al. Essential Oil Research. 2019 Mar 9 :327-352. PMC7122831, F2
Candidate Homo sapiens genes, from OCR of the figure and alias matching: ME2, CPP, MVK, KLHL27, MVD

Caption: The terpene biosynthetic pathway in rose-scented geranium. AACT acetoacetyl-CoA thiolase/acetyl-CoA acetyltransferase, HMGS hydroxymethylglutaryl-CoA synthase, HMGR hydroxymethylglutaryl-CoA reductase, MVK mevalonate kinase, PMK phosphomevalonate kinase, MVD mevalonate diphosphate decarboxylase, DXS 1-deoxy-D-xylulose 5-phosphate synthase, DXR 1-deoxy-D-xylulose 5-phosphate reductoisomerase, MCT 2-C-methyl-D-erythritol 4-phosphate cytidylyltransferase, CMK 4-(cytidine 5′-diphospho)-2-C-methyl-D-erythritol kinase, MDS 2-C-methyl-D-erythritol 2,4-cyclodiphosphate synthase, HDS (E)-4-hydroxy-3-methylbut-2-enyl diphosphate synthase, HDR (E)-4-hydroxy-3-methylbut 2-enyl diphosphate reductase, IDI isopentenyl-diphosphate delta isomerase, GPPS geranyl diphosphate synthase, FPPS farnesyl pyrophosphate synthase, GGPPS geranylgeranyl diphosphate synthase, MTPS: monoterpene synthase, STPS sesquiterpene synthase, DTPS diterpene synthase, HMG CoA hydroxymethylglutaryl-CoA, IPP isopentenyl pyrophosphate, DMAPP dimethylallyl pyrophosphate GA-3P: glyceraldehyde 3-phosphate, DXOP 1-deoxy-D-xylulose-5-phosphate, MEP 2-C-methyl-d-erythritol-phosphate, CDP-ME 4-(cytidine 5′-diphospho)-2-C-methyl-d-erythritol, CDP-ME2P 2-phospho 4-(cytidine 5′-diphospho)2-c-methyl-d-erythritol, ME 2,4 cPP C-methyl-D-erythritol 2,4-cyclodiphosphate, HMBPP 1-hydroxy-2-methyl-2-butenyl 4-diphosphate, GPP geranyl pyrophosphate, FPP farnesyl pyrophosphate, GGPP geranylgeranyl pyrophosphate, MVA mevalonic acid
